Organism: Homo sapiens
Source: UniProt keyword, keyword

Members (10):
1. AMD1, HBB, PC, PDHA1, PDHA2, PDHB, PISD, PKLR, PKM, SCRN3

Category: Pyruvate